# Adenylyl cyclases (ACs)
Class: enzyme

Members:
adenylyl cyclase 1: ADCY1 (adenylate cyclase 1)
adenylyl cyclase 2: ADCY2 (adenylate cyclase 2)
adenylyl cyclase 3: ADCY3 (adenylate cyclase 3)
adenylyl cyclase 4: ADCY4 (adenylate cyclase 4)
adenylyl cyclase 5: ADCY5 (adenylate cyclase 5)
adenylyl cyclase 6: ADCY6 (adenylate cyclase 6)
adenylyl cyclase 7: ADCY7 (adenylate cyclase 7)
adenylyl cyclase 8: ADCY8 (adenylate cyclase 8)
adenylyl cyclase 9: ADCY9 (adenylate cyclase 9)
adenylyl cyclase 10: ADCY10 (adenylate cyclase 10)